Possible Homo sapiens genes, matched automatically to the figure's text: MAPK1, MAPK3, PLD6, PLD2, NFKBIA, PLD5, PLD4, PLD1, NFKB1, PLD3

Caption: FSS promotes the vesicular release of ATP, where it binds to metabotropic P2Y or ionotropic P2X receptors; activation of P2X7 causes ERK1/2 phosphorylation, although this is not involved in IκBα degradation, and nuclear localization of NF-κB. Activation of P2X7 promotes LPA formation through PLA2 or PLD, but subsequent activation of LPA1 or LPA3 does not promote IκBα degradation. Activation of P2Y6 promotes the release of intracellular calcium from the endoplasmic reticulum. Purinoceptor activation alone is not sufficient for NF-κB translocation, suggesting that another FSS-activated signaling pathway (indicated by ?) is involved in this process.
Paper: PURINERGIC SIGNALING IS REQUIRED FOR FLUID SHEAR STRESS-INDUCED NF-κB TRANSLOCATION IN OSTEOBLASTS. Damian C. Genetos, et al. Exp Cell Res. ;317(6):737-744. PMC3049820, F5
Pathway figure: PURINERGIC SIGNALING IS REQUIRED FOR FLUID SHEAR STRESS-INDUCED NFKB TRANSLOCATION IN OSTEOBLASTS
